Pathway figure: Interplay between multiple factors in the transforming growth factorB (TGFB) signalling pathway and the control of muscle mass
Paper: Pharmacology of manipulating lean body mass. Patricio V Sepulveda, et al. Clin Exp Pharmacol Physiol. ;42(1):1-13. PMC4383600, F2
Automatic matches of the figure's words to Homo sapiens gene names (unchecked): MSTN, BAMBI, GDF5, SMAD5, SMAD1, SMAD2, SMAD3, SMAD4, SKI
Automatic matches of the figure's words to Mus musculus gene names (unchecked): Mstn, Bambi, Gdf5, Smad5, Smad1, Smad2, Smad3, Smad4, Ski, sno

Caption: The interplay between multiple factors in the transforming growth factor-β (TGF-β) signalling pathway and the control of muscle mass. Myostatin and similar members of the TGF-β superfamily can activate small mother of decapentaplegic (Smad)2/3 and drive transcriptional events that result in the transcription of genes that limit muscle size. This can be prevented at a variety of drug/protein inhibitors (indicated in the red text and red bars). Smad2/3 signalling can also be blocked by growth and differentiation factor 5 (GDF5) and other members of the TGF-β superfamily that activate Smad1/5/8, and this competes for Smad4 binding and shifts transcription. Resistance exercise can also limit Smad2/3 signalling by activating Notch and blocking Smad2/3 transcription. bone morphogenetic protein receptor 1 (BMPR1); dominant negative (DN); and myostatin (MSTN).
